MNXR182034: quinone reductase

Reaction: 6-geranylgeranyl-2-methylbenzene-1,4-diol + NADP(+) = delta-tocopherol + NADPH
Not balanced or not checked.
EC numbers: 1.6.5.2 (NAD(P)H dehydrogenase (quinone))

The same reaction in each source database:
- ModelSEED rxn36794 (quinone reductase; DT-diaphorase; NAD(P)H dehydrogenase; NAD(P)H dehydrogenase (quinone); NAD(P)H menadione reductase; NAD(P)H-quinone dehydrogenase; NAD(P)H-quinone oxidoreductase; NAD(P)H2 dehydrogenase (quinone); NAD(P)H: (quinone-acceptor)oxidoreductase; NAD(P)H: menadione oxidoreductase; NAD(P)H:(quinone-acceptor) oxidoreductase; NAD(P)H:quinone oxidoreductase; NADH-menadione reductase; NQO1; NQOR-RXN.c.metaexp.CPD-11712_DELTA-TOCOPHEROL_NADP_NADPH; QR1; dehydrogenase, reduced nicotinamide adenine dinucleotide (phosphate, quinone); diaphorase; flavoprotein NAD(P)H-quinone reductase; menadione oxidoreductase; menadione reductase; naphthoquinone reductase; p-benzoquinone reductase; phylloquinone reductase; reduced NAD(P)H dehydrogenase; reduced nicotinamide-adenine dinucleotide (phosphate) dehydrogenase; viologen accepting pyridine nucleotide oxidoreductase; vitamin K reductase; vitamin-K reductase): NADPH + delta-Tocopherol = NADP + 7 H+ + 2-methyl-6-geranylgeranyl-1,4-benzoquinol
- ModelSEED rxn36868 (quinone reductase; DT-diaphorase; NAD(P)H dehydrogenase; NAD(P)H dehydrogenase (quinone); NAD(P)H menadione reductase; NAD(P)H-quinone dehydrogenase; NAD(P)H-quinone oxidoreductase; NAD(P)H2 dehydrogenase (quinone); NAD(P)H: (quinone-acceptor)oxidoreductase; NAD(P)H: menadione oxidoreductase; NAD(P)H:(quinone-acceptor) oxidoreductase; NAD(P)H:quinone oxidoreductase; NADH-menadione reductase; NQO1; NQOR-RXN.d.metaexp.CPD-11712_DELTA-TOCOPHEROL_NADP_NADPH; QR1; dehydrogenase, reduced nicotinamide adenine dinucleotide (phosphate, quinone); diaphorase; flavoprotein NAD(P)H-quinone reductase; menadione oxidoreductase; menadione reductase; naphthoquinone reductase; p-benzoquinone reductase; phylloquinone reductase; reduced NAD(P)H dehydrogenase; reduced nicotinamide-adenine dinucleotide (phosphate) dehydrogenase; viologen accepting pyridine nucleotide oxidoreductase; vitamin K reductase; vitamin-K reductase): NADPH + delta-Tocopherol = NADP + 7 H+ + 2-methyl-6-geranylgeranyl-1,4-benzoquinol
